Glycolysis in Lachnospira eligens (strain ATCC 27750 / DSM 3376 / VPI C15-48 / C15-B4) (Eubacterium eligens)

Class: Carbohydrate degradation

Sub-pathway: pyruvate from D-glyceraldehyde 3-phosphate
Step 4 of 5: Enolase, gene eno (EUBELI_01395), UniProt C4Z1M9, EC 4.2.1.11
  (2R)-2-phosphoglycerate = phosphoenolpyruvate + H2O [RHEA:10164]
  Cofactors: Mg(2+)
  Location: Cytoplasm. Secreted. Cell surface
  Evidence for the pathway: by sequence model
